Gossypol
organism not stated, Comparative Toxicogenomics Database, MeSH D006072

Gossypol analog binds to protein:
- BCL2 (PMID 16020667)

Gossypol results in decreased activity of protein:
- LDHA (PMID 20133848)

Interactions in context:
- Gossypol results in decreased activity of [PPP3CA protein binds to PPP3R1 protein] (PMID 19880376)
